MNXR196561: reaction in the MetaNetX namespace

Reaction: D-glucose + 6-(2,4-dihydroxy-6-methylphenyl)-4-hydroxypyran-2-one = aloenin
Not balanced or not checked.
Compounds:
- D-glucose (MNXM1364061; chebi:4167), C6H12O6, charge 0, SMILES OC[C@H]1OC(O)[C@H](O)[C@@H](O)[C@@H]1O
- 6-(2,4-dihydroxy-6-methylphenyl)-4-hydroxypyran-2-one (MNXM8717; metacycM:CPD-11553), C12H9O5, charge -1, SMILES CC1=CC(O)=CC(O)=C1C1=CC([O-])=CC(=O)O1
- aloenin (MNXM15834; chebi:176869), C19H22O10, charge 0, SMILES COC1=CC(=O)OC(C2=C(C)C=C(O)C=C2O[C@@H]2O[C@H](CO)[C@@H](O)[C@H](O)[C@H]2O)=C1

The same reaction in each source database:
- ModelSEED rxn44814: D-Glucose + hexaketide pyrone = aloenin
